Schematic of what could have been the beginnings of biochemistry
Life as a guide to prebiotic nucleotide synthesis. Stuart A. Harrison, et al. Nat Commun. 2018;9:5176. PMC6289992, F1

Schematic of what could have been the beginnings of biochemistry. Main steps of core intermediary metabolism starting from CO2 and H2, showing key intermediates in the acetyl CoA pathway, reverse incomplete Krebs cycle, reductive amination, gluconeogenesis and the pentose phosphate pathway. The precursors for nucleotide synthesis are boxed in red. Reactions shown in blue have been partially or completely achieved under prebiotic conditions. R denotes biological cofactors such as tetrahydrofolate; prebiotic equivalents could include mineral surfaces. Acetyl phosphate can phosphorylate ADP by substrate-level phosphorylation in bacteria and archaea, and under prebiotic conditions. Ribose phosphate is the precursor for phosphoribosyl pyrophosphate, used in all nucleotide synthesis. Importantly, CO2 and H2 equivalents are required at multiple steps
